trichloronitritodiammineplatinum(IV)
Rattus norvegicus, Comparative Toxicogenomics Database, MeSH C529200

Trichloronitritodiammineplatinum(IV) results in decreased activity of protein:
- Stat3 (PMID 19456249)
